Kinetic measurements of one enzymatic reaction
Lactobacillus helveticus: nucleoside deoxyribosyltransferase (EC 2.4.2.6), ptd (Q8RLY5). Source: Deoxyribosyl transfer catalysis with trans-N-deoxyribosylase. Kinetic study of purine(pyrimidine) to pyrimidine(purine) trans-N-deoxyribosylase (PMID 1082813).
  forward direction; rate law Ping Pong Bi Bi; pH 6, 40 °C; Km(Adenine) 1.9e-05 M, concentration(Adenine) 5e-06 to 0.00067 M, Keq 8.15, Vmax 0.001425 mol s^-1 g^-1, concentration(unknown compound) 0.00013 mg/ml, Ki(Adenine) 2.1e-05 M, Km(2'-Deoxycytidine) 9e-05 M, concentration(2'-Deoxycytidine) 3.3e-05 to 0.00017 M, Ki(Adenine) 0.00041 M, Ki(2'-Deoxycytidine) 9.5e-05 M
  reverse direction; rate law Ping Pong Bi Bi; pH 6, 40 °C; Keq 0.115, Km(Deoxyadenosine) 0.00012 M, concentration(unknown compound) 0.00013 mg/ml, concentration(Deoxyadenosine) 0 to 0.00017 M, concentration(Cytosine) 0 to 0.00017 M, Ki(Cytosine) 0.00017 M, Vmax 0.001883 mol s^-1 g^-1, Ki(Deoxyadenosine) 9.2e-05 M, Km(Cytosine) 0.00022 M

Reaction: Adenine + 2'-Deoxycytidine <-> Cytosine + Deoxyadenosine (SABIO-RK)
MetaNetX Reaction: MNXR131621